Drug group: Loracarbef
KEGG drug group DG00564

## Class
Antibacterial
DG01710  beta-Lactam antibiotic
DG01714  Cephalosporin skeleton group
DG01711  Carbacephem
DG01775  Second-generation cephalosporin

## Members
D08143  Loracarbef (INN)
D00916  Loracarbef (USP)

## Comment
ATC code: J01DC08
